Relations of Homo sapiens PTMAP8 in Comparative Toxicogenomics Database, through Pathway Commons

PTMAP8 is affected by chloropicrin [PMID 26352163]; temozolomide [PMID 31758290].